Pathway figure: Effects of plant hormones on cotton fiber development
Paper: Advances in cotton harvesting aids. Zhangshu Xie, et al. Front Plant Sci. 2025;16(NA). PMC12058488, F2

Caption: The effects of plant hormones on cotton fiber development. In the diagram, promoting effects are indicated by arrows, whereas inhibitory effects are represented using lines ending with blunt tips. The yellow line indicates the inactivation pathway, the green line indicates the synthesis pathway, the black line indicates the regulation pathway, and the red line indicates the suppression pathway. The figure is modified from reference (Jan et al., 2022)
